# glutamyl-tRNA reductase
KEGG ortholog K02492
Symbol: hemA
EC: 1.2.1.70

Reactions catalysed:
L-Glutamyl-tRNA(Glu) + NADPH + H+ <=> (S)-4-Amino-5-oxopentanoate + tRNA(Glu) + NADP+ (R04109)

Pathways:
Porphyrin metabolism (map00860)
Metabolic pathways (map01100)
Biosynthesis of secondary metabolites (map01110)
Microbial metabolism in diverse environments (map01120)
Biosynthesis of cofactors (map01240)

Modules:
Heme biosynthesis, plants and bacteria, glutamate => heme (M00121)
Siroheme biosynthesis, glutamyl-tRNA => siroheme (M00846)
Heme biosynthesis, bacteria, glutamyl-tRNA => coproporphyrin III => heme (M00926)

Functional classification:
Enzymes > 1. Oxidoreductases > 1.2  Acting on the aldehyde or oxo group of donors > 1.2.1  With NAD+ or NADP+ as acceptor > 1.2.1.70  glutamyl-tRNA reductase

Genes in model organisms:
Arabidopsis thaliana (thale cress): HEMA2, HEMA1, HEMA3
Escherichia coli K-12 MG1655: hemA
Bacillus subtilis subsp. subtilis 168: hemA
Oryza sativa japonica (Japanese rice): GluTR
Mycobacterium tuberculosis H37Rv: hemA
Pseudomonas aeruginosa PAO1: hemA
Synechocystis sp. PCC 6803: hemA

Cross-references:
COG: COG0373
GO: 0008883

References:
Johansson P and Hederstedt L. Organization of genes for tetrapyrrole biosynthesis in gram--positive bacteria. Microbiology 145 ( Pt 3):529-38 (1999) doi:10.1099/13500872-145-3-529
Schauer S et al. Escherichia coli glutamyl-tRNA reductase. Trapping the thioester intermediate. J Biol Chem 277:48657-63 (2002) doi:10.1074/jbc.M206924200
Ilag LL et al. Light regulation of chlorophyll biosynthesis at the level of 5-aminolevulinate formation in Arabidopsis. Plant Cell 6:265-75 (1994) PMID:7908550
